Candidate Homo sapiens genes, from OCR of the figure and alias matching: ANGPT2, VPS51, PRKAR1A, PRKAR1B, PRKAR2A, PRKAR2B, PRKACA, PRKACB, PRKACG, PIK3CA, PIK3CB, PIK3CD, PIK3CG, PIK3R3, PIK3R4, PIK3R5, PIK3R6, PIK3R1, PIK3R2, MAPK3, AKT1, AKT2, AKT3, MMP1, MMP2, MMP3, MMP7, MMP8, MMP9, MMP10, MMP11, MMP12, MMP13, MMP14, MMP15, MMP16, MMP17, MMP19, MMP20, MMP21, MMP23B, MMP24, MMP25, MMP26, MMP27, MMP28, NFKB1, PRKAA1, PRKAA2, PRKAB1, PRKAB2, PRKAG1, PRKAG2, PRKAG3, CAMP

Caption: Mechanism of GLP-1RAs in improving VSMC dysfunction. AngII promotes ROS production in VSMCs and activates the NF-κB signaling pathway. AGEs activate NOX expressed on endothelial cells to produce ROS. ROS leads to mitochondrial dysfunction, inducing phenotype switching and premature senescence of VSMCs. GLP-1RAs inhibit the activation of Rac1 via the cAMP/PKA pathway, thereby resisting Ang II-induced ROS production and corresponding VSMC senescence. In addition, GLP-1RAs inhibit VSMC proliferation and migration by suppressing inflammatory signaling pathways such as NF-κB, ERK1/2, and PI3K/AKT. Activation of AMPK by APN inhibits the ERK1/2 and PI3K/AKT signaling pathways and attenuated mitochondrial dysfunction. GLP-1RAs increases the expression of APN in VSMCs. AGEs, advanced glycation end products; AKT, protein kinase B; AMPK, AMP-activated protein kinase; AngII, angiotensin II; APN, adiponectin; cAMP, cyclic adenosine monophosphate; ERK, extracellular signal-regulated kinase; GLP-1RAs, glucagon-like peptide-1 receptor agonists; MMPs, matrix metalloproteinases; NF-κB, nuclear factor-κB; NOX, NAPDH oxidase; PI3K, phosphatidylinositol 3-kinase; PKA, protein kinase A; Rac1, Ras-related C3 botulinum toxin substrate 1; ROS, reactive oxygen species; VSMCs, vascular smooth muscle cells
Paper: Glucagon-like peptide-1 receptor agonists: new strategies and therapeutic targets to treat atherosclerotic cardiovascular disease. Tianyu Wang, et al. Front Pharmacol. 2024;15(NA). PMC11076696, F4
Pathway figure: GLP-1RAs in improving VSMC dysfunction
